Relations of Homo sapiens SLC17A6 in HumanCyc, through Pathway Commons
These relations were computed from reaction records, so a cited paper may support only one of the underlying steps.

SLC17A6 catalyses a step that follows the step catalysed by AADAT [PMID 12126930, 18620547]; AASS [PMID 235294, 1169916, 10775527]; ABAT [PMID 7851425, 11238307]; ALDH4A1 [PMID 3944130, 8621661, 22516612]; ASNS [PMID 2564390, 2886907, 8632143, 11432869, 11698620, 12151341 and 2 more]; BCAT1 [PMID 6933702, 8632143, 9165094, 11432869, 11698620, 12151341 and 3 more]; BCAT2 [PMID 6933702, 11170829]; CAD [PMID 19472, 4684686, 8619816, 8632143, 11432869, 11698620 and 3 more]; CISD1 [PMID 36194135]; CTPS1 [PMID 8632143, 10899599, 11698620, 12151341, 16179339, 16820675]; CTPS2 [PMID 8632143, 10899599, 11432869, 11698620, 12151341, 12811560 and 3 more]; FTCD [PMID 7901203, 8632143, 10773664, 11432869, 11698620, 12151341 and 3 more]; GFPT1 [PMID 1460020, 8632143, 10198162, 11432869, 11698620, 11842094 and 4 more]; GFPT2 [PMID 1460020, 8632143, 10198162, 11432869, 11698620, 11842094 and 4 more]; GGT5 [PMID 9080, 19463, 2573352, 8632143, 8813074, 11698620 and 6 more]; GLS [PMID 10719215]; GLS2 [PMID 17267261]; GMPS [PMID 7706277, 8089153, 8632143, 11432869, 11698620, 12151341 and 3 more]; GOT1 [PMID 2225456, 2241899, 3346220, 6930651, 7113743, 7460273 and 9 more]; GOT1L1; GOT2 [PMID 17442055, 21998747]; GPT [PMID 1931970, 11432869, 11863375, 12811560, 15383652]; GPT2 [PMID 11432869, 11863375, 12811560, 15383652]; KYAT1 [PMID 8908429, 10559215, 10756023, 11432869, 12811560, 13357462 and 3 more]; KYAT3.
SLC17A6 catalyses a step that follows the step catalysed by NADSYN1 [PMID 8632143, 11432869, 11698620, 12151341, 12547821, 12811560 and 1 more]; OPLAH [PMID 8632143, 9516961, 9751079, 11432869, 11698620, 12151341 and 3 more]; PFAS [PMID 8110788, 8632143, 11698620, 12151341, 18388293]; PPAT [PMID 762062, 4348202, 4726295, 8106516, 8380692, 8632143 and 7 more]; PSAT1 [PMID 12633500]; SLC1A1 [PMID 7914198, 8632143, 11242046, 11432869, 11698620, 12151341 and 5 more]; SLC1A2 [PMID 7521911, 8632143, 11242046, 11432869, 11698620, 12151341 and 6 more]; SLC1A3 [PMID 8632143, 11242046, 11698620, 12151341, 14730707, 16116111 and 1 more]; SLC1A6 [PMID 8632143, 11242046, 11432869, 11698620, 12151341, 12811560 and 4 more]; TAT [PMID 6128088, 7999802, 8632143, 11698620, 12151341, 16602095 and 2 more].
SLC17A6 controls transport of the chemical L-glutamate(1-) [PMID 8632143, 11432869, 11698620, 12151341, 12811560, 15383652].